Reaction: 2-Oxoglutarate + 5-Hydroxykynurenine <-> Amino acid + 4-(2-Amino-5-hydroxyphenyl)-2,4-dioxobutanoate (SABIO-RK)